Reaction: cis-tetradec-5-enoic acid [side 1] + H(+) [side 2] + ADP [side 2] + phosphate [side 2] = cis-tetradec-5-enoic acid [side 2] + ATP [side 2] + H2O [side 2]
Mass and charge balanced. Transport between compartments.

The same reaction in each source database:
- BiGG: ADP C10H12N5O10P2 [cytosol] + H+ [cytosol] + Phosphate [cytosol] + 5Z-Tetradecenoic Acid [extracellular] = ATP C10H12N5O13P3 [cytosol] + H2O H2O [cytosol] + 5Z-Tetradecenoic Acid [cytosol]
- VMH: Water [cytosol] + ATP [cytosol] + 5Z-Tetradecenoic acid [cytosol] => h [cytosol] + ADP [cytosol] + hydrogenphosphate [cytosol] + 5Z-Tetradecenoic acid [extracellular]

Names: HMR 0211

Source identifiers: BiGG HMR_0211, VMH HMR_0211
MetaNetX MNXR158264
